Pathway figure: S100P signaling pathways associated with proliferation, apoptosis, migration, invasion and EMT in tumors
Paper: Multiple roles of S100P in pan carcinoma: Biological functions and mechanisms (Review). Xinlong Wang, et al. Oncol Rep. 2025 Jun;53(6). PMC12012437, F1
Text mining of the figure suggests these Homo sapiens genes: SOX9, KEAP1, TRIM27, SIX3, BCL10, CTNNB1, SMAD4, STAT1, ATF4, S100P, TXNIP

Caption: S100P signaling pathways associated with proliferation, apoptosis, migration, invasion and EMT in tumors. EMT, epithelial to mesenchymal transition; miR, microRNA. YAP, yes-associated protein; lncRNA NORAD, long non-coding RNA activated by DNA damage; PGE2, prostaglandin E2; EP4, E-type prostanoid receptor 4; Trx-1, thioredoxin-1; PKA, protein kinase A; c-Jun, cellular Jun proto-oncogene; AP-1, activator protein 1; NF-κΒ, nuclear factor κ-light-chain-enhancer of activated B cells,; SOX9, SRY-Box transcription factor 9; RAGE, receptor for advanced glycation end-products; ERK, extracellular signal-regulated kinase; MEK, MAPK kinase; FAK, focal adhesion kinase; MAPK, mitogen-activated protein kinase; AKT, protein kinase B; TXNIP, thioredoxin interacting protein; Keap1, kelch-like ECH associated protein-1; TRIM27, tripartite motif 27; SIX3, sine oculis homeobox homolog 3; BMP, bone morphogenetic protein; Smad4, mothers against decapentaplegic homolog 4; PI3K, phosphoinositide 3-kinase; BCL10, B-cell lymphoma 10; STAT1, signal transducer and activator of transcription 1; ATF4, activating transcription factor 4
